Organism: Homo sapiens

Regulation collected from pathway and interaction resources:
Signalling regulators without a cited paper, each activates [this gene product]: PRKCE [KEGG]
E2F4 (Transcription factor E2F4) regulates transcription of [this gene product] [HTRIdb; PMID 17531812]

Intercellular roles and location: intracellular, ion channel, peripheral, transmembrane, transporter

Target: KCNJ8
Identifier: Q15842
Protein name: ATP-sensitive inward rectifier potassium channel 8